Variant codes:
1 = full system
2 = no TFE

Thermoplasmales show no sign of TFE in PSI-BLAST
(best match is a putative regulatory protein unique to Archaea)

These are the curators' notes on the SEED subsystem RNA polymerase archaeal initiation factors.